# DSCAM
Organism: Homo sapiens
Protein name: Cell adhesion molecule DSCAM

Ligands in cell-cell communication lists:
1. NTN1 (Netrin-1): listed by CellChatDB v2, CellPhoneDB v5, Cellinker (via LIANA), ConnectomeDB2025, LIANA consensus; Netrin signalling; cell-cell contact; Signaling by Netrin; ligand-receptor; PMID 18585357, 22685302, 19196994
2. PSG7 (Pregnancy-specific beta-1-glycoprotein 7): listed by Cellinker (via LIANA), ICELLNET v2, LIANA consensus, NicheNet v2; Cell adhesion; PMID 32822567
3. PSG9 (Pregnancy-specific beta-1-glycoprotein 9): listed by Cellinker (via LIANA), ICELLNET v2, LIANA consensus, NicheNet v2; Cell adhesion; PMID 32822567
4. PSG4 (Pregnancy-specific beta-1-glycoprotein 4): listed by Cellinker (via LIANA), LIANA consensus, NicheNet v2
5. PSG6 (Pregnancy-specific beta-1-glycoprotein 6): listed by Cellinker (via LIANA), LIANA consensus, NicheNet v2
6. DCC (Netrin receptor DCC): listed by Cellinker (via LIANA); most lists have ligand and receptor the other way round
7. DSCAM (Cell adhesion molecule DSCAM): listed by NicheNet v2
8. TNFRSF8 (Tumor necrosis factor receptor superfamily member 8): listed by Cellinker (via LIANA)